isovaleric acid
Sus scrofa, Comparative Toxicogenomics Database, MeSH C008216

Effects on cell and tissue processes:
- [Dietary Fats affects short-chain fatty acid metabolic process] which results in increased abundance of isovaleric acid, in Cecum (PMID 31360149)
